Organism: Bacillus cereus (strain Q1)

Sub-pathway: chorismate from D-erythrose 4-phosphate and phosphoenolpyruvate
Step 2 of 7: 3-dehydroquinate synthase, gene aroB (BCQ_1586), UniProt B9IVN9, EC 4.2.3.4
  7-phospho-2-dehydro-3-deoxy-D-arabino-heptonate = 3-dehydroquinate + phosphate [RHEA:21968]
  Cofactors: Co(2+), Zn(2+), NAD(+)
  Location: Cytoplasm
  Evidence for the pathway: by sequence model
Step 3 of 7: 3-dehydroquinate dehydratase, gene aroQ (BCQ_3986), UniProt B9IXJ3, EC 4.2.1.10
  3-dehydroquinate = 3-dehydroshikimate + H2O [RHEA:21096]
  Function: Catalyzes a trans-dehydration via an enolate intermediate.
  Evidence for the pathway: by sequence model
Step 4 of 7: Shikimate dehydrogenase (NADP(+)), gene aroE (BCQ_4120), UniProt B9IYA1, EC 1.1.1.25
  shikimate + NADP(+) = 3-dehydroshikimate + NADPH + H(+) [RHEA:17737]
  Function: Involved in the biosynthesis of the chorismate, which leads to the biosynthesis of aromatic amino acids. Catalyzes the reversible NADPH linked reduction of 3-dehydroshikimate (DHSA) to yield shikimate (SA).
  Evidence for the pathway: by sequence model
Step 5 of 7: Shikimate kinase, gene aroK (BCQ_4019), UniProt B9IXM6, EC 2.7.1.71
  shikimate + ATP = 3-phosphoshikimate + ADP + H(+) [RHEA:13121]
  Cofactors: Mg(2+)
  Location: Cytoplasm
  Function: Catalyzes the specific phosphorylation of the 3-hydroxyl group of shikimic acid using ATP as a cosubstrate.
  Evidence for the pathway: by sequence model

Pathway: chorismate biosynthesis (metabolic intermediate biosynthesis) in Bacillus cereus (strain Q1).
